CGAS-STING signaling pathway mechanism
Demystifying the cGAS-STING pathway: precision regulation in the tumor immune microenvironment. Qingyang Wang, et al. Mol Cancer. 2025;24(NA). PMC12160120, F1

Schematic diagram of the cGAS-STING signaling pathway mechanism. The cGAS-STING pathway serves as the central regulatory network for cytoplasmic DNA-triggered immune responses. The cytosolic DNA sensor cGAS recognizes aberrant dsDNA, such as nuclear or mitochondrial DNA leakage caused by DNA viral infection, genomic instability, or radiotherapy-/chemotherapy-induced damage. This recognition induces conformational changes and activates cGAS. Activated cGAS synthesizes the second messenger molecule cGAMP from ATP and GTP. cGAMP binds to STING on the ER, triggering its conformational rearrangement and subsequent translocation from the ER to the Golgi apparatus. Following palmitoylation at the Golgi, STING recruits TBK1. TBK1 phosphorylates the C-terminal domain of STING and facilitates the recruitment of IRF3. Phosphorylated IRF3 dimerizes, translocates to the nucleus, and initiates the transcription of IFN-I, thereby activating downstream immune responses. Concurrently, the STING-TBK1 signaling axis activates IRF3 and NF-κB, respectively, to induce the expression of IFN-I and pro-inflammatory factors. Subsequently, IFN-I synergistically enhances immune responses through downstream signaling pathways. This cascade enhances immune processes such as antigen presentation, T cell activation, NK cell cytotoxicity, and antibody production. By bridging innate immunity and adaptive immunity, the cGAS-STING pathway reshapes the TIME into an immunostimulatory niche, offering a promising therapeutic target for cancer immunotherapy

Text mining of the figure suggests these Homo sapiens genes: CGAS, STIM1, IRF3, TBK1
